Organism: Renibacterium salmoninarum (strain ATCC 33209 / DSM 20767 / JCM 11484 / NBRC 15589 / NCIMB 2235)

Sub-pathway: 5-aminolevulinate from L-glutamyl-tRNA(Glu)
Step 1 of 2: Glutamyl-tRNA reductase, gene hemA (RSal33209_1218), UniProt A9WPH1, EC 1.2.1.70
  (S)-4-amino-5-oxopentanoate + tRNA(Glu) + NADP(+) = L-glutamyl-tRNA(Glu) + NADPH + H(+) [RHEA:12344]
  Function: Catalyzes the NADPH-dependent reduction of glutamyl-tRNA(Glu) to glutamate 1-semialdehyde (GSA).
  Evidence for the pathway: by sequence model
Step 2 of 2: Glutamate-1-semialdehyde 2,1-aminomutase, gene hemL (RSal33209_1227), UniProt A9WPI0, EC 5.4.3.8
  (S)-4-amino-5-oxopentanoate = 5-aminolevulinate [RHEA:14265]
  Cofactors: pyridoxal 5'-phosphate
  Location: Cytoplasm
  Evidence for the pathway: by sequence model

Pathway: protoporphyrin-IX biosynthesis (porphyrin-containing compound metabolism) in Renibacterium salmoninarum (strain ATCC 33209 / DSM 20767 / JCM 11484 / NBRC 15589 / NCIMB 2235).
